EC 1.11.1.9: glutathione peroxidase (BRENDA) (part 5 of 8)
Reaction: 2 glutathione + H2O2 = glutathione disulfide + 2 H2O

Function:
- malfunction (disruption of the enzyme (OsGPX5) via T-DNA insertion has adverse effects on the normal development of rice. The OsGPX5 mutant line exhibits lower germination potential, shorter length of 6-day-old seedlings, and a smaller number of filled grains compared to wild-type plants. The seedlings of OsGPX5 mutant plants exhibit enhanced sensitivity to salt stress); Oryza sativa [Wang 2017b]
- malfunction (methylmercury neurotoxicity is associated with inhibition of glutathione peroxidase); Mus musculus, Homo sapiens [Franco 2009]
- metabolism (organoselenium compounds such as substituted salicyloyl 5-seleninic acids may act as possible GPx mimics. For active compounds to be reduced by glutathione reductase, Root Mean Square Distances representing 3 interatomic distances (Sligand-SCys-58, Sligand-NHis-467 and Seligand-NHis-467) necessary for the catalytic interaction with glutathione reductase are below 4.7A and docking scores are within 74-81 Kcal/mol); synthetic construct [Yu 2021]
- metabolism (presence of 5% O2 improves the glutathione peroxidase activity, p110-PI3K/Thr308-Akt pathway and differentiation while 1% O2 decreases all these parameters compared to 21% O2. N-acetylcysteine (0.5 mM) can prevent the deleterious effects of hypoxia (1% O2) on the L6 myoblast proliferation and enhances the myoblast differentiation when exposed to 21% O2); Rattus norvegicus [Hidalgo 2014]
- physiological function (anti-oxidant enzyme, essential for cell survival during oxidative stress); Mus musculus, Homo sapiens, Rattus norvegicus [Yang 2010]
- physiological function (beyond being an efficient ROS and peroxide scavenger, the enzyme (OsGPX5) participates in the interaction between ER stress and redox homeostasis, which is essential for the normal development of rice under stress conditions); Oryza sativa [Wang 2017b]
- physiological function (characterizion of glutathione peroxidase isoforms in the symbiotic cnidarian Anemonia viridis. TheGPx repertoire shows 7 GPx transcripts belonging to the Anemonia viridis host and 4 GPx transcripts strongly related to Symbiodinium sp.); Symbiodinium sp. clade A ex Anemonia viridis [Pey 2017]
- physiological function (compound shows glutathione peroxidase-like activity); synthetic construct [Hu 2018]
- physiological function (glutathione peroxidase activity increases in the brain of mice treated with a derivative of acetaldehyde ammonia during long-term intermittent normobaric hypoxia); Mus musculus [Razygraev 2018]
- physiological function (glutathione peroxidase-3 is a key antioxidant enzyme in the plasma. Endothelial cell-derived GPx-3 protects the vasculature from oxidative stress); Homo sapiens [Westphal 2009]
- physiological function (in mice overexpressing isoform Gpx1, activator protein AP-1 and albumin D box-binding protein (DBP) mRNA and protein levels are elevated in pacreatic islets compared with the wild-type islet. Their mRNA abundances in the cultured islets are elevated by ebselen and N-acetylcysteine, but decreased by H2O2. Both AP-1 and DBP can bind to the regenerating islet-derived protein Reg2 promoter in the overexpressing islets. Deleting the AP-1 and/or DBP binding domains in the Reg2 promoter attenuates and/or abolishes the inhibition of Reg2 promoter activation by ebselen as the Gpx1 mimic); Mus musculus [Yun 2019]
- physiological function (plants lacking mitochondrial isoform Gpx3 activity show shorter roots and shoots compared to control plants, and higher amounts of H2O2 mitochondrial release are observed in the roots of these plants cultivated under normal conditions. The accumulation of H2O2 is positively associated with shorter root length in Gpx3s plants); Oryza sativa [Passaia 2013]
- physiological function (the enzyme effectively protects DNA and protein from oxidative damage induced by hydrogen peroxide); Cryptosporidium parvum [Kang 2014]
- physiological function (the enzyme is potentially involved in mediating the immune response and antioxidant defense); Ruditapes philippinarum [Zhang 2011]
- physiological function (the enzyme plays important roles not only in immune defense, but also in oogenesis in the crayfish); Procambarus clarkii [Xia 2013]
- physiological function (the transcript levels of antioxidant enzyme genes Gpx3, superoxide dismutase and catalase in hepatopancreas are induced after acute nitrite exposure. After knockdown of the SpGPx3 level, the mortality of mud crabs and malondialdehyde content significantly increases under nitrite stress); Scylla paramamosain [Cheng 2020]

Expression:
- expression is not induced by heat stress; Symbiodinium sp. clade A ex Anemonia viridis [Pey 2017]
- no variation of enzyme expression is observed after a 1-day exposure to polychlorinated biphenyl 77; Gobio gobio [Doyen 2012]
- the GPx gene contains a standard UGU codon for cysteine instead of a UGA opal codon for seleno-cysteine at the active site, and no selenoocysteine insertion sequence motif is identified within the 3'-untranslated region; Cryptosporidium parvum [Kang 2014]
- the seasonal gpx4 mRNA transcript is significantly lower in lizard brain during mating as compared with stasis. In testis the gpx4 mRNA transcript level is significantly higher in the mating phase; Podarcis siculus [Guerriero 2019]
- down-regulated (a selenium deficient diet decreases glutathione reductase activity); Rattus norvegicus [Nogales 2013]
- down-regulated (adult male Swiss mice treated with 40 mg/ml methylmercury for 21 days show about 50% decrease in GPx activity in the brain); Mus musculus [Franco 2009]
- down-regulated (in Portunus trituberculatus challenged with the Hematodinium parasite, transcripts in hemocytes are initially suppressed at 3 h, and then induced significantly at all the other time points except for 96 h); Portunus trituberculatus [Li 2016]
- down-regulated (in liver, by 24 h, exposure to alow dose of Cd causes 13% loss of Gpx4a expression. At higher dose, Cd leads to 40% decrease in Gpx4a expression. Longer exposure periods cause about 20% loss of liver Gpx4a expression by low Cd dose); Oncorhynchus kisutch [Wang 2012]
- down-regulated (in the brain, enzyme activity is significantly inhibited (51% after 28 days) during methylmercury exposure. In the case of co-exposure to methylmercury and selenium, inhibition of enzyme activity is less pronounced (25% at day 28)); Diplodus cervinus [Branco 2012]
- down-regulated (olfactory isoform Gpx4b mRNA expression is not extensively modulated by presence of cadmium ions. In liver, by 24 h, exposure to alow dose of Cd causes 18% loss of Gpx4b expression. At higher dose, Cd leads to 37% decrease in Gpx4b expression. Longer exposure periods cause about 22% loss of liver Gpx4b expression by low Cd dose, whereas at higher Cd exposures, a 33% loss in Gpx4b expression is observed); Oncorhynchus kisutch [Wang 2012]
- down-regulated (the enzyme expression level shows a 4 and a 2.6fold decrease after 3 and 7 days of exposure to polychlorinated biphenyl 77, respectively); Gobio gobio [Doyen 2012]
- down-regulated (treatment with human chorionic gonadotropin decreases expression in stasis); Podarcis siculus [Guerriero 2019]
- up-regulated (GPx-3 is induced by MG132 in HUVEC cells with an exponential increase in GPx-3 mRNA up to 120fold of control levels within 48 h. GPx-3 is still upregulated by a factor of 3-4 even after 72 and 96 h of proteasome inhibition. HAEC cells upregulate GPx-3 by more than 40fold in response to MG132. Proteasome inhibition clearly induces GPx-3 in HAoSMCs by a factor of 18); Homo sapiens [Westphal 2009]
- up-regulated (Vibrio challenge can significantly upregulate the mRNA expression of the enzyme, and the highest expression level (6.5fold) is detected at 24 h post infection with 6.5fold increase compared with that in the control group. Enzyme expression is significantly induced by 0.02 and 0.04 mg l-1 Cd (both 2.9fold after 24 h) and 0.01 and 0.02 mg l-1 Cu (2.7fold after 24 h and 1.6fold at 96 h, respectively). The mRNA expression is maximally induced (6.29fold) at 96 h post challenge with 0.05 mg l-1 benzo[a]pyrene); Ruditapes philippinarum [Zhang 2011]
- up-regulated (after Vibrio anguillarum and white spot syndrome virus challenge, glutathione peroxidase transcripts both in hemocytes and hepatopancreas increases about 3fold in the first 6 h and 3 h, respectively); Palaemon carinicauda [Duan 2013]
- up-regulated (enzyme activity in the serum of late-lactation cows is 2fold higher compared to dry cows and 4fold higher than in first-calving heifers and multiparous cows in early lactation); Bos taurus [Pilarczyk 2012]
- up-regulated (expression is increased after treatment with copper ions); Tetrahymena thermophila [Ferro 2020]
- up-regulated (feeding selenium-enriched Agaricus bisporus (0.001 mg Se/g feed) increases expression and activity of glutathione peroxidase-1 in rat colon by 1.65fold); Rattus norvegicus [Maseko 2014]
- up-regulated (feeding selenium-enriched Agaricus bisporus (0.001 mg Se/g feed)increases expression of glutathione peroxidase-2 in rat colon by 2.3fold); Rattus norvegicus [Maseko 2014]
- up-regulated (in Portunus trituberculatus challenged with the Hematodinium parasite, transcripts in hemocytes are initially suppressed at 3 h, and then induced significantly at all the other time points except for 96 h); Portunus trituberculatus [Li 2016]
- up-regulated (selenium treatment (0.01-0.03 mg/ml) significantly increases glutathione peroxidases activity in young barley seedlings); Hordeum vulgare [Liu 2011]
- up-regulated (the enzyme (OsGPX5) is upregulated in response to hormone treatment. The OsGPX5 transcript is strongly induced by gibberellin or salicylic acid following a 3-h treatment and reaches maximum levels at 12 and 6 h, respectively. For abscisic acid treatment, OsGPX5 is activated and peaked within 3 h, approximately fourfold of the original level, and then declines to a normal level after 6 h. When rice seedlings are exposed to indole-3-acetic acid or 6-benzylaminopurine, a weak induction of the OsGPX5 transcript is observed within 1-h treatment and its expression sustaines at this level for 12 h. OsGPX5 mRNA level is weakly upregulated in response to heat); Oryza sativa [Wang 2017b]
- up-regulated (the level of mRNA significantly increases 6 h after challenge with Vibrio harveyi, Staphyloccocus aureus or white spot syndrome virus); Procambarus clarkii [Xia 2013]
- up-regulated (the transcript levels of antioxidant enzyme genes Gpx3, superoxide dismutase and catalase are induced after acute nitrite exposure. In the gill, the expression level of Gpx3 mRNA increases significantly from 6 to 12 h after nitrite exposure but returns to its original level after 24h); Scylla paramamosain [Cheng 2020]
- up-regulated (treatment with 7alpha,17beta-[9-[(4,4,5,5,5-pentafluoropentyl)sulfinyl]nonyl]estra-1,3,5(10)-triene-3,17-diol, i.e. ICI 182,780, increases expression during mating); Podarcis siculus [Guerriero 2019]

Localisation:
- not in peroxisomes; Mammalia [Flohe 1989]
- the protein has a functional signal peptide that targets the protein for secretion; Globodera rostochiensis [Jones 2004]
- acrosome; Bos taurus [Vaisberg 2005]
- cytosol; Mammalia, Rattus norvegicus, Homo sapiens, Gallus gallus, Trypanosoma cruzi, Piaractus mesopotamicus, Mus musculus, Bos taurus, Diplodus cervinus, Cryptosporidium parvum [Mannervik 1985, Yoshida 1982, Yoshimura 1980, Stults 1977, Chiu 1976, Flohe 1989, Chu 1993, Rey 1994, Miyazaki 1996, Wilkinson 2002b, Drew 2005, Steinbrenner 2006, Toppo 2008, Cunha Bastos 2007, Savaskan 2007a, Savaskan 2007b, Durmaz 2007, Maseko 2014, Branco 2012, Kang 2014]
- cytosol (GPX1); Mus musculus, Homo sapiens, Rattus norvegicus, Bos taurus, Oryctolagus cuniculus [Drevet 2006]
- cytosol (GPX2); Mus musculus, Homo sapiens, Rattus norvegicus [Drevet 2006]
- cytosol (GPX3); Mus musculus, Homo sapiens, Rattus norvegicus, Bos taurus [Drevet 2006]
- cytosol (higher GPx activities are observed in cytosolic fractions than mitochondrial fractions in both the olfactory and liver tissues); Oncorhynchus kisutch [Wang 2012]
- cytosol (of alveolar macrophages); Oryctolagus cuniculus [Chiba 1999]
- endoplasmic reticulum; Rattus norvegicus, Bos taurus [Marinho 1997]
- endoplasmic reticulum (co-localization with BiP); Trypanosoma cruzi [Wilkinson 2002a]
- extracellular; Rattus norvegicus [Maseko 2014]
- extracellular (GPX3); Mus musculus, Homo sapiens, Rattus norvegicus, Bos taurus [Drevet 2006]
- extracellular (full-length fusion protein with enhanced green fluorescent protein is localised to the trans-Golgi.The secretion of the enzyme into the culture medium requires an amino-terminal signal peptide); Thunnus maccoyii [Bain 2012]
- extracellular (secreted); Brugia pahangi [Tang 1995]
- glycosome; Trypanosoma cruzi [Wilkinson 2002b]
- Golgi apparatus (full-length fusion protein with enhanced green fluorescent protein is localised to the trans-Golgi.The secretion of the enzyme into the culture medium requires an amino-terminal signal peptide); Thunnus maccoyii [Bain 2012]
- intracellular; Globodera rostochiensis [Jones 2004]
- membrane; Rattus norvegicus [Gallo 2009]
- membrane (GPx-4); Homo sapiens [Toppo 2008]
- membrane (bound to, GPX4); Mus musculus, Homo sapiens, Rattus norvegicus, Sus scrofa [Drevet 2006]
- membrane (secreted bound to, GPX5); Mus musculus, Homo sapiens, Rattus norvegicus, Bos taurus, Canis lupus familiaris [Drevet 2006]
- mitochondrial matrix; Mammalia, Rattus norvegicus [Mannervik 1985, Zakowski 1978]
- mitochondrial matrix (25% of activity); Mammalia [Flohe 1989]
- mitochondrial membrane (inner membrane); Rattus norvegicus, Bos taurus [Marinho 1997]
- mitochondrial membrane (inner membrane: 95%, outer membrane: 2.5%); Cyberlindnera mrakii [Inoue 1995]
- mitochondrion; Rattus norvegicus, Bos taurus, Mus musculus, Homo sapiens, Oryza sativa [Antunes 2002, Vaisberg 2005, Savaskan 2007a, Savaskan 2007b, Franco 2009, Passaia 2013]
- mitochondrion (higher GPx activities are observed in cytosolic fractions than mitochondrial fractions in both the olfactory and liver tissues); Oncorhynchus kisutch [Wang 2012]
- mitoplast; Rattus norvegicus [Antunes 2002]
- nucleolus; Rattus norvegicus [Rogers 2002]
- nucleus; Rattus norvegicus, Homo sapiens, Equus caballus, Mus musculus [Rogers 2002, Bertelsmann 2007, Savaskan 2007a, Savaskan 2007b]
- nucleus (GPX4); Mus musculus, Homo sapiens, Rattus norvegicus, Sus scrofa [Drevet 2006]
- peroxisome; Rattus norvegicus [Singh 1994]
- plasma membrane; Cyberlindnera mrakii [Inoue 1995]

Source tissue:
- GPX transcript is absent from both immature and mature oocytes; Equus caballus [Luciano 2006]
- glial cells are devoid of GPx4; Rattus norvegicus [Savaskan 2007b]
- in general, isoform Gpx4b mRNA expression exceeds that of isoform Gpx4a in all tissues with the exception of the pyloric caeca. The ratio of gpx4b/gpx4a is highest in ovary, and lowest in pyloric caeca; Oncorhynchus kisutch [Wang 2012]
- not detected at all in muscle, brain or liver; Bos taurus [Yamasaki 2006]
- not detected in heart, brain, gut, muscle, epidermis, and testis; Procambarus clarkii [Xia 2013]
- the mRNA is present throughout the nematode second stage juvenile and is particularly abundant in metabolically active tissues including the genital primordia; Globodera rostochiensis [Jones 2004]
- A-2780 cell; Homo sapiens [Ding 2007]
- A2780/CP70 cell; Homo sapiens [Ding 2007]
- adductor muscle (low expression); Ruditapes philippinarum [Zhang 2011]
- adipocyte (pGPx is expressed during bovine adipocyte differentiation, transcriptional control of pGPx in cattle might be carried out by C/EBPdelta); Bos taurus [Yamasaki 2006]
- adipose (intraperitoneal fat, high expression of pGPx); Bos taurus [Yamasaki 2006]
- adrenal gland (GPx1 is highly expressed in adrenal glands); Homo sapiens [Schmutzler 2007]
- anther (almost undetectable); Oryza sativa [Wang 2017b]
- aortic smooth muscle cell (GPx-3 is detected at very low levels under basal conditions); Homo sapiens [Westphal 2009]
- astrocyte; Mus musculus, Rattus norvegicus [Savaskan 2007a, Savaskan 2007b]
- blood; Ovis aries, Bos taurus, Homo sapiens [Ganther 1984, Wendel 1981, Ladenstein 1979, Epp 1983, Flohe 1971a, Flohe 1971b, Gudmundsdottir 2008, Espinoza 2008]
- blood (GPX activity was significantly higher in HIV-positive than in HIV-negative subjects. When GPX activity is compared by HIV status and ARTuse, HIV-negative subjects have the lowest median, HIV-positive subjects not taking ART have an intermediate median (11% greater than that of HIV-negative subjects), and HIV-positive subjects taking ART have the highest median (21% higher than that of the HIV-positive subjects not taking ART)); Homo sapiens [Stephensen 2007]
- blood plasma; Homo sapiens [Ha 2009, Chung 2009]
- blood platelet; Homo sapiens [Rey 1994]
- blood serum; Homo sapiens [Lee 2019]
- brain; Homo sapiens, Mus musculus, Podarcis siculus [Tsuru-Aoyagi 2009, Franco 2009, Razygraev 2018, Guerriero 2019]
- brain (activity in brain is much lower than in liver); Mus musculus [Yang 2006b]
- brain (highest expression); Diplodus cervinus [Branco 2012]
- brain (highest levels of transcripts in hepatopancreas, followed by a little lower expression in hemocytes and moderate expression in the tissues of brain, eyestalk, gill, intestine and muscle, with the lowest expression in the heart); Portunus trituberculatus [Li 2016]
- brain (highest mRNA expression in ovary, followed by pyloric ceca, heart, liver and brain); Oncorhynchus kisutch [Wang 2012]
- bulbourethral gland (GPx is detected on the membranes of vacuoles situated in the gland's epithelial cells); Sus scrofa [Jelezarsky 2008]
- C-8161 cell; Homo sapiens [Ding 2007]
- C6 glioma cell; Rattus norvegicus [Yang 2006b]
- callus (moderate mRNA level); Oryza sativa [Wang 2017b]
- carotid artery; Mus musculus [Chrissobolis 2008]
- carpel (moderate mRNA level); Oryza sativa [Wang 2017b]
- CEM cell; Homo sapiens [Ding 2007]
- cerebellum; Mus musculus, Rattus norvegicus [Yang 2006b, Savaskan 2007b]
- cerebral cortex; Rattus norvegicus [Savaskan 2007b]
- colon; Rattus norvegicus [Bartel 2007, Maseko 2014]
- colon (potential for Gpx1 and Gpx2 redundancy in lymphatic tissue, but not in epithelial cells of the colon crypt or in the lamina propria, sub-mucosa, muscularis or serosa); Rattus norvegicus [Drew 2005]
- digestive gland; Unio tumidus [Doyen 2006]
- EAhy 926 cell (human endothelial cell line Ea.hy926); Homo sapiens [Steinbrenner 2006]
- embryo; Hyalomma dromedarii [Ibrahim 2016]
- embryo (extremely highly expressed in early embryos); Procambarus clarkii [Xia 2013]

References:
[Mannervik 1985] Mannervik, B. Glutathione peroxidase (1985), Methods Enzymol., 113, 490-495.
[Ganther 1984] Ganther, H.E.; Kraus, R.J. Oxidation states of glutathione peroxidase (1984), Methods Enzymol., 107, 593-602.
[Yoshida 1982] Yoshida, M.; Iwami, K.; Yasumoto, K. Purification and immunochemical analysis of rat liver glutathione peroxidase (1982), Agric. Biol. Chem., 46, 41-46.
[Wendel 1981] Wendel, A. Glutathione peroxidase (1981), Methods Enzymol., 77, 325-333.
[Yoshimura 1980] Yoshimura, S.; Komatsu, N.; Watanabe, K. Purification and immunohistochemical localization of rat liver glutathione peroxidase (1980), Biochim. Biophys. Acta, 621, 130-137.
[Ladenstein 1979] Ladenstein, R.; Epp, O.; Bartels, K.; Jones, A.; Huber, R. Structure analysis and molecular model of the selenoenzyme glutathione peroxidase at 2.8 A resolution (1979), J. Mol. Biol., 134, 199-218.
[Zakowski 1978] Zakowski, J.J.; Tappel, A.L. Purification and properties of rat liver mitochondrial glutathione peroxidase (1978), Biochim. Biophys. Acta, 526, 65-76.
[Stults 1977] Stults, F.H.; Forstrom, J.W.; Chiu, D.T.Y.; Tappel, A.L. Rat liver glutathione peroxidase: purification and study of multiple forms (1977), Arch. Biochem. Biophys., 183, 490-497.
[Chiu 1976] Chiu, D.T.Y.; Stults, F.H.; Tappel, A.L Purification and properties of rat lung soluble glutathione peroxidase (1976), Biochim. Biophys. Acta, 445, 558-566.
[Epp 1983] Epp, O.; Ladenstein, R.; Wendel, A. The refined structure of the selenoenzyme glutathione peroxidase at 0.2-nm resolution (1983), Eur. J. Biochem., 133, 51-69.
[Flohe 1971a] Flohe, L.; Eisele, B.; Wendel, A. Glutathione peroxidase. I. Isolation and determinations of molecular weight (1971), Hoppe-Seyler's Z. Physiol. Chem., 352, 151-158.
[Flohe 1971b] Flohe, L.; Gunzler, W.; Jung, G.; Schaich, E.; Schneider, F. Glutathione peroxidase. II. Substrate specificity and inhibitory effects of substrate analogues (1971), Hoppe-Seyler's Z. Physiol. Chem., 352, 159-169.
[Flohe 1989] Flohe, L. The selenoprotein glutathione peroxidase (1989), Coenzymes and cofactors, Glutathione, Chem. Biochem. Med. Aspects Pt. A (Dolphin D, Poulson R, Avromonic O, eds. ) John Wiley & Sons, New York, , 643-731.
[Tang 1995] Tang, L.; Gounaris, K.; Griffiths, C.; Selkirk, M.E. Heterologous expression and enzymic properties of a selenium-independent glutathione peroxidase from the parasitic nematode Brugia pahangi (1995), J. Biol. Chem., 270, 18313-18318.
[Inoue 1995] Inoue, Y.; Tran, L.T.; Kamakura, M.; Izawa, S.; Miki, T.; Tsujimoto, Y.; Kimura, A. Oxidative stress response in yeast: glutathione peroxidase of Hansenula mrakii is bound to the membrane of both mitochondria and cytoplasm (1995), Biochim. Biophys. Acta, 1245, 325-330.
[Chu 1993] Chu, F.F.; Doroshow, J.H.; Esworthy, R.S. Expression, characterization, and tissue distribution of a new cellular selenium-dependent glutathione peroxidase, GSHPx-GI (1993), J. Biol. Chem., 268, 2571-2576.
[Wilkinson 2002a] Wilkinson, S.R.; Taylor, M.C.; Touitha, S.; Mauricio, I.L.; Meyer, D.J.; Kelly, J.M. TcGPXII, a glutathione-dependent Trypanosoma cruzi peroxidase with substrate specificity restricted to fatty acid and phospholipid hydroperoxides, is localized to the endoplasmic reticulum (2002), Biochem. J., 364, 787-794.
[Marinho 1997] Marinho, H.S.; Antunes, F.; Pinto, R.E. Role of glutathione peroxidase and phospholipid hydroperoxide glutathione peroxidase in the reduction of lysophospholipid hydroperoxides (1997), Free Radic. Biol. Med., 22, 871-883.
[Chiba 1999] Chiba, N.; Imai, H.; Narashima, K.; Arai, M.; Oshima, G.I.; Kunimoto, M.; Nakagawa, Y. Cellular glutathione peroxidase as a predominant scavenger of hydroperoxyeicosatetraenoic acids in rabbit alveolar macrophages (1999), Biol. Pharm. Bull., 22, 1047-1051.
[Rogers 2002] Rogers, L.K.; Gupta, S.; Welty, S.E.; Hansen, T.N.; Smith, C.V. Nuclear and nucleolar glutathione reductase, peroxidase, and transferase activities in livers of male and female Fischer-344 Rats (2002), Toxicol. Sci., 69, 279-285.
[Rey 1994] Rey, C.; Vericel, E.; Nemoz, G.; Chen, W.; Chapuy, P.; Lagarde, M. Purification and characterization of glutathione peroxidase from human blood platelets. Age-related changes in the enzyme (1994), Biochim. Biophys. Acta, 1226, 219-224.
[Miyazaki 1996] Miyazaki, S.; Motoi, Y. Purification and characterisation of chicken liver monomeric glutathione peroxidase (1996), Br. Poult. Sci., 37, 651-660.
[Singh 1994] Singh, A.K.; Dhaunsi, G.S.; Gupta, M.P.; Orak, J.K.; Asayama, K.; Singh, I. Demonstration of glutathione peroxidase in rat liver peroxisomes and its intraorganellar distribution (1994), Arch. Biochem. Biophys., 315, 331-338.
[Antunes 2002] Antunes, F.; Han, D.; Cadenas, E. Relative contributions of heart mitochondria glutathione peroxidase and catalase to H(2)O(2) detoxification in in vivo conditions (2002), Free Radic. Biol. Med., 33, 1260-1267.
[Jones 2004] Jones, J.T.; Reavy, B.; Smant, G.; Prior, A.E. Glutathione peroxidases of the potato cyst nematode Globodera rostochiensis (2004), Gene, 324, 47-54.
[Wilkinson 2002b] Wilkinson, S.R.; Meyer, D.J.; Taylor, M.C.; Bromley, E.V.; Miles, M.A.; Kelly, J.M. The Trypanosoma cruzi enzyme TcGPXI is a glycosomal peroxidase and can be linked to trypanothione reduction by glutathione or tryparedoxin (2002), J. Biol. Chem., 277, 17062-17071.
[Stephensen 2007] Stephensen, C.B.; Marquis, G.S.; Douglas, S.D.; Kruzich, L.A.; Wilson, C.M. Glutathione, glutathione peroxidase, and selenium status in HIV-positive and HIV-negative adolescents and young adults (2007), Am. J. Clin. Nutr., 85, 173-181.
[Yamasaki 2006] Yamasaki, T.; Tahara, K.; Takano, S.; Inoue-Murayama, M.; Rose, M.T.; Minashima, T.; Aso, H.; Ito, S. Mechanism of plasma glutathione peroxidase production in bovine adipocytes (2006), Cell Tissue Res., 326, 139-147.
[Doyen 2006] Doyen, P.; Vasseur, P.; Rodius, F. Identification, sequencing and expression of selenium-dependent glutathione peroxidase transcript in the freshwater bivalve Unio tumidus exposed to Aroclor 1254 (2006), Comp. Biochem. Physiol. C, 144, 122-129.
[Drew 2005] Drew, J.E.; Farquharson, A.J.; Arthur, J.R.; Morrice, P.C.; Duthie, G.G. Novel sites of cytosolic glutathione peroxidase expression in colon (2005), FEBS Lett., 579, 6135-6139.
[Steinbrenner 2006] Steinbrenner, H.; Bilgic, E.; Alili, L.; Sies, H.; Brenneisen, P. Selenoprotein P protects endothelial cells from oxidative damage by stimulation of glutathione peroxidase expression and activity (2006), Free Radic. Res., 40, 936-943.
[Drevet 2006] Drevet, J.R. The antioxidant glutathione peroxidase family and spermatozoa: a complex story (2006), Mol. Cell. Endocrinol., 250, 70-79.
[Luciano 2006] Luciano, A.M.; Goudet, G.; Perazzoli, F.; Lahuec, C.; Gerard, N. Glutathione content and glutathione peroxidase expression in in vivo and in vitro matured equine oocytes (2006), Mol. Reprod. Dev., 73, 658-666.
[Vaisberg 2005] Vaisberg, C.N.; Jelezarsky, L.V.; Dishlianova, B.; Chaushev, T.A. Activity, substrate detection and immunolocalization of glutathione peroxidase (GPx) in bovine reproductive organs and semen (2005), Theriogenology, 64, 416-428.
[Yang 2006b] Yang, M.S.; Chan, H.W.; Yu, L.C. Glutathione peroxidase and glutathione reductase activities are partially responsible for determining the susceptibility of cells to oxidative stress (2006), Toxicology, 226, 126-130.
[Toppo 2008] Toppo, S.; Vanin, S.; Bosello, V.; Tosatto, S.C. Evolutionary and structural insights into the multifaceted glutathione peroxidase (Gpx) superfamily (2008), Antioxid. Redox Signal., 10, 1501-1514.
[Bertelsmann 2007] Bertelsmann, H.; Kuehbacher, M.; Weseloh, G.; Kyriakopoulos, A.; Behne, D. Sperm nuclei glutathione peroxidases and their occurrence in animal species with cysteine-containing protamines (2007), Biochim. Biophys. Acta, 1770, 1459-1467.
[Cunha Bastos 2007] Cunha Bastos, V.L.; Salles, J.B.; Valente, R.H.; Leon, I.R.; Perales, J.; Dantas, R.F.; Albano, R.M.; Bastos, F.F.; Cunha Bastos, J. Cytosolic glutathione peroxidase from liver of pacu (Piaractus mesopotamicus), a hypoxia-tolerant fish of the Pantanal (2007), Biochimie, 89, 1332-1342.
[Savaskan 2007a] Savaskan, N.E.; Ufer, C.; Kuehn, H.; Borchert, A. Molecular biology of glutathione peroxidase 4: from genomic structure to developmental expression and neural function (2007), Biol. Chem., 388, 1007-1017.
[Schmutzler 2007] Schmutzler, C.; Mentrup, B.; Schomburg, L.; Hoang-Vu, C.; Herzog, V.; Koehrle, J. Selenoproteins of the thyroid gland: expression, localization and possible function of glutathione peroxidase 3 (2007), Biol. Chem., 388, 1053-1059.
[Bartel 2007] Bartel, J.; Bartz, T.; Wolf, C.; Charkiewicz, E.; Kuhbacher, M.; Pohl, T.; Kyriakopoulos, A. Activity of the glutathione peroxidase-2. Differences in the selenium-dependent expression between colon and small intestine (2007), Cancer Genomics Proteomics, 4, 369-372.
[Savaskan 2007b] Savaskan, N.E.; Borchert, A.; Braeuer, A.U.; Kuhn, H. Role for glutathione peroxidase-4 in brain development and neuronal apoptosis: specific induction of enzyme expression in reactive astrocytes following brain injury (2007), Free Radic. Biol. Med., 43, 191-201.
[Chrissobolis 2008] Chrissobolis, S.; Didion, S.P.; Kinzenbaw, D.A.; Schrader, L.I.; Dayal, S.; Lentz, S.R.; Faraci, F.M. Glutathione peroxidase-1 plays a major role in protecting against angiotensin II-induced vascular dysfunction (2008), Hypertension, 51, 872-877.
[Durmaz 2007] Durmaz, A.; Dikmen, N. Homocysteine effects on cellular glutathione peroxidase (GPx-1) activity under in vitro conditions (2007), J. Enzyme Inhib. Med. Chem., 22, 733-738.
[Ding 2007] Ding, W.Q.; Lind, S.E. Phospholipid hydroperoxide glutathione peroxidase plays a role in protecting cancer cells from docosahexaenoic acid-induced cytotoxicity (2007), Mol. Cancer Ther., 6, 1467-1474.
[Jelezarsky 2008] Jelezarsky, L.; Vaisberg, C.h.; Chaushev, T.; Sapundjiev, E. Localization and characterization of glutathione peroxidase (GPx) in boar accessory sex glands, seminal plasma, and spermatozoa and activity of GPx in boar semen (2008), Theriogenology, 69, 139-145.
[Gudmundsdottir 2008] Gudmundsdottir, K.B.; Kristinsson, J.; Sigurdarson, S.; Eiriksson, T.; Johannesson, T. Glutathione peroxidase (GPX) activity in blood of ewes on farms in different scrapie categories in Iceland (2008), Acta Vet. Scand., 50, 23.
[Tsuru-Aoyagi 2009] Tsuru-Aoyagi, K.; Potts, M.B.; Trivedi, A.; Pfankuch, T.; Raber, J.; Wendland, M.; Claus, C.P.; Koh, S.E.; Ferriero, D.; Noble-Haeusslein, L.J. Glutathione peroxidase activity modulates recovery in the injured immature brain (2009), Ann. Neurol., 65, 540-549.
[Ha 2009] Ha, E.J.; Smith, A.M. Selenium-dependent glutathione peroxidase activity is increased in healthy post-menopausal women (2009), Biol. Trace Elem. Res., 131, 90-95.
[Espinoza 2008] Espinoza, S.E.; Guo, H.; Fedarko, N.; DeZern, A.; Fried, L.P.; Xue, Q.L.; Leng, S.; Beamer, B.; Walston, J.D. Glutathione peroxidase enzyme activity in aging (2008), J. Gerontol. A Biol. Sci. Med. Sci., 63, 505-509.
[Chung 2009] Chung, S.S.; Kim, M.; Youn, B.S.; Lee, N.S.; Park, J.W.; Lee, I.K.; Lee, Y.S.; Kim, J.B.; Cho, Y.M.; Lee, H.K.; Park, K.S. Glutathione peroxidase 3 mediates the antioxidant effect of peroxisome proliferator-activated receptor gamma in human skeletal muscle cells (2009), Mol. Cell. Biol., 29, 20-30.
[Gallo 2009] Gallo, G.; Martino, G. Red blood cell glutathione peroxidase activity in female nulligravid and pregnant rats (2009), Reprod. Biol. Endocrinol., 7, 7-7.
[Yang 2010] Yang, W.H.; Park, S.Y.; Ji, S.; Kang, J.G.; Kim, J.-E.; Song, H.; Mook-Jung, I.; Choe, K.-M.; Cho, J.W. O-GlcNAcylation regulates hyperglycemia-induced GPX1 activation (2010), Biochem. Biophys. Res. Commun., 391, 756-761.
[Westphal 2009] Westphal, K.; Stangl, V.; Faehling, M.; Dreger, H.; Weller, A.; Baumann, G.; Stangl, K.; Meiners, S. Human-specific induction of glutathione peroxidase-3 by proteasome inhibition in cardiovascular cells (2009), Free Radic. Biol. Med., 47, 1652-1660.
[Franco 2009] Franco, J.L.; Posser, T.; Dunkley, P.R.; Dickson, P.W.; Mattos, J.J.; Martins, R.; Bainy, A.C.; Marques, M.R.; Dafre, A.L.; Farina, M. Methylmercury neurotoxicity is associated with inhibition of the antioxidant enzyme glutathione peroxidase (2009), Free Radic. Biol. Med., 47, 449-457.
[Liu 2011] Liu, K.; Zhao, Y.; Chen, F.; Gu, Z.; Bu, G. Enhanced glutathione peroxidases (GPx) activity in young barley seedlings enriched with selenium (2011), Afr. J. Biotechnol., 10, 11483-11487.
[Wang 2012] Wang, L.; Harris, S.M.; Espinoza, H.M.; McClain, V.; Gallagher, E.P. Characterization of phospholipid hydroperoxide glutathione metabolizing peroxidase (gpx4) isoforms in Coho salmon olfactory and liver tissues and their modulation by cadmium (2012), Aquat. Toxicol., 114-115, 134-141.
[Pilarczyk 2012] Pilarczyk, B.; Jankowiak, D.; Tomza-Marciniak, A.; Pilarczyk, R.; Sablik, P.; Drozd, R.; Tylkowska, A.; Skolmowska, M. Selenium concentration and glutathione peroxidase (GSH-Px) activity in serum of cows at different stages of lactation (2012), Biol. Trace Elem. Res., 147, 91-96.
[Bain 2012] Bain, P.A.; Schuller, K.A. A glutathione peroxidase 4 (GPx4) homologue from southern bluefin tuna is a secreted protein: first report of a secreted GPx4 isoform in vertebrates (2012), Comp. Biochem. Physiol. B, 161, 392-397.
[Doyen 2012] Doyen, P.; Rodius, F.; Lhoste, L.; Hoffmann, L.; Cauchie, H.M. Identification and mRNA expression of pi-class glutathione S-transferase and selenium-dependent glutathione peroxidase in the gudgeon Gobio gobio exposed to PCB 77 (2012), Comp. Biochem. Physiol. C, 155, 300-306.
[Zhang 2011] Zhang, L.; Liu, X.; Chen, L.; You, L.; Pei, D.; Cong, M.; Zhao, J.; Li, C.; Liu, D.; Yu, J.; Wu, H. Transcriptional regulation of selenium-dependent glutathione peroxidase from Venerupis philippinarum in response to pathogen and contaminants challenge (2011), Fish Shellfish Immunol., 31, 831-837.
[Xia 2013] Xia, X.F.; Zheng, J.J.; Shao, G.M.; Wang, J.L.; Liu, X.S.; Wang, Y.F. Cloning and functional analysis of glutathione peroxidase gene in red swamp crayfish Procambarus clarkii (2013), Fish Shellfish Immunol., 34, 1587-1595.
[Duan 2013] Duan, Y.; Liu, P.; Li, J.; Li, J.; Chen, P. Expression profiles of selenium dependent glutathione peroxidase and glutathione S-transferase from Exopalaemon carinicauda in response to Vibrio anguillarum and WSSV challenge (2013), Fish Shellfish Immunol., 35, 661-670.
[Maseko 2014] Maseko, T.; Howell, K.; Dunshea, F.; Ng, K. Selenium-enriched Agaricus bisporus increases expression and activity of glutathione peroxidase-1 and expression of glutathione peroxidase-2 in rat colon (2014), Food Chem., 146, 327-333.
[Branco 2012] Branco, V.; Canario, J.; Lu, J.; Holmgren, A.; Carvalho, C. Mercury and selenium interaction in vivo: effects on thioredoxin reductase and glutathione peroxidase (2012), Free Radic. Biol. Med., 52, 781-793.
[Passaia 2013] Passaia, G.; Spagnolo Fonini, L.; Caverzan, A.; Jardim-Messeder, D.; Christoff, A.P.; Gaeta, M.L.; de Araujo Mariath, J.E.; Margis, R.; Margis-Pinheiro, M. The mitochondrial glutathione peroxidase GPX3 is essential for H2O2 homeostasis and root and shoot development in rice (2013), Plant Sci., 208, 93-101.
[Nogales 2013] Nogales, F.; Ojeda, M.L.; Fenutria, M.; Murillo, M.L.; Carreras, O. Role of selenium and glutathione peroxidase on development, growth, and oxidative balance in rat offspring (2013), Reproduction, 146, 659-667.
[Pey 2017] Pey, A.; Zamoum, T.; Christen, R.; Merle, P.L.; Furla, P. Characterization of glutathione peroxidase diversity in the symbiotic sea anemone Anemonia viridis (2017), Biochimie, 132, 94-101 .
[Hidalgo 2014] Hidalgo, M.; Marchant, D.; Quidu, P.; Youcef-Ali, K.; Richalet, J.P.; Beaudry, M.; Besse, S.; Launay, T. Oxygen modulates the glutathione peroxidase activity during the L6 myoblast early differentiation process (2014), Cell. Physiol. Biochem., 33, 67-77 .
[Kang 2014] Kang, J.M.; Ju, H.L.; Sohn, W.M.; Na, B.K. Characterization of biochemical properties of a selenium-independent glutathione peroxidase of Cryptosporidium parvum (2014), Parasitology, 141, 570-578 .
[Ibrahim 2016] Ibrahim, M.; Mohamed, M.; Ghazy, A.; El-Mogy, M.; Masoud, H. Purification and characterization of two glutathione peroxidases from embryo of the camel tick Hyalomma dromedarii (2016), Russ. J. Bioorg. Chem., 42, 272-281 .
[Li 2016] Li, M.; Wang, J.; Song, S.; Li, C. Molecular characterization of a novel nitric oxide synthase gene from Portunus trituberculatus and the roles of NO/O2(-)- generating and antioxidant systems in host immune responses to Hematodinium (2016), Fish Shellfish Immunol., 52, 263-277 .
[Wang 2017b] Wang, X.; Fang, G.; Yang, J.; Li, Y. A thioredoxin-dependent glutathione peroxidase (OsGPX5) is required for rice normal development and salt stress tolerance (2017), Plant Mol. Biol. Rep., 35, 333-342 .
[Ferro 2020] Ferro, D.; Bakiu, R.; Pucciarelli, S.; Miceli, C.; Vallesi, A.; Irato, P.; Santovito, G. Molecular characterization, protein-protein interaction network, and evolution of four glutathione peroxidases from Tetrahymena thermophila (2020), Antioxidants (Basel), 9, 1-15 .
[Hu 2018] Hu, J.; An, B.; Pan, T.; Li, Z.; Huang, L.; Li, X. Design, synthesis, and biological evaluation of histone deacetylase inhibitors possessing glutathione peroxidase-like and antioxidant activities against Alzheimers disease (2018), Bioorg. Med. Chem., 26, 5718-5729 .
[Razygraev 2018] Razygraev, A.; Yushina, A.; Titovich, I. A method of measuring glutathione peroxidase activity in murine brain in pharmacological experiments (2018), Bull. Exp. Biol. Med., 165, 292-295 .
[Lee 2019] Lee, W.; Chen, Y.; Chu, Y.; Chien, D. Comparison of glutathione peroxidase-3 protein expression and enzyme bioactivity in normal subjects and patients with sepsis (2019), Clin. Chim. Acta, 489, 177-182 .
[Cheng 2020] Cheng, C.; Ma, H.; Deng, Y.; Feng, J.; Chen, X.; Guo, Z. Glutathione peroxidase 3 in the mud crab Scylla paramamosain Characterization and regulation under nitrite stress (2020), Comp. Biochem. Physiol. C Toxicol. Pharmacol., 229, 108673 .
[Yun 2019] Yun, J.; Zhao, Z.; Yan, X.; Vatamaniuk, M.; Lei, X. Glutathione peroxidase-1 inhibits transcription of regenerating islet-derived protein-2 in pancreatic islets (2019), Free Radic. Biol. Med., 134, 385-393 .
[Yu 2021] Yu, S.C.; Kim, I.C.; Ri, K.J.; Ri, J.; Kuehn, H. New insight into the role of glutathione reductase in glutathione peroxidase-like activity determination by coupled reductase assay Molecular docking study (2021), J. Inorg. Biochem., 215, 111276 .
[Guerriero 2019] Guerriero, G.; Parisi, C.; Abdel-Gawad, F.; Hentati, O.; DErrico, G. Seasonal and pharmaceutical-induced changes in selenoprotein glutathione peroxidase 4 activity in the reproductive dynamics of the soil biosentinel Podarcis sicula (Chordata Reptilia) (2019), Mol. Reprod. Dev., 86, 1378-1387 .